EC 3.4.17.10: carboxypeptidase E (BRENDA) (part 2 of 2)
Reaction: release of C-terminal arginine or lysine residues from polypeptides

Singh, U.; Yu, Y.; Kalinina, E.; Konno, T.; Sun, T.; Ohta, H.; Wakayama, T.; Soares, M.J.; Hemberger, M.; Fundele, R.H. Carboxypeptidase E in the mouse placenta (2006), Differentiation, 74, 648-660.
Organisms: Mus musculus
Source tissue: placenta (in decidua and chorionic plate at various stages of gestation)
Names used: carboxypeptidase E; CPE

Fricker, L.D. Neuropeptidomics to study peptide processing in animal models of obesity (2007), Endocrinology, 148, 4185-4190.
Organisms: Mus musculus
Variants: S202P (inactive mutant, mice without carboxypeptidase E activity are overweight)
Names used: carboxypeptidase E; CPE

Sekiguchi, T.; Kawashima, T.; Satou, Y.; Satoh, N. Further EST analysis of endocrine genes that are preferentially expressed in the neural complex of Ciona intestinalis: receptor and enzyme genes associated with endocrine system in the neural complex (2007), Gen. Comp. Endocrinol., 150, 233-245.
Organisms: Ciona intestinalis
Source tissue: endocrine gland (neural complex in the endocrine system)
Cloning: a cDNA library is constructed with polyA+ RNA isolated from the neural complex, EST sequences are determined, cluster ID 00509, longest cDNA clone for Ci-CPE ciad075c14, accession no. AK113574
Names used: carboxypeptidase E; Ci-CPE

Husson, S.J.; Janssen, T.; Baggerman, G.; Bogert, B.; Kahn-Kirby, A.H.; Ashrafi, K.; Schoofs, L. Impaired processing of FLP and NLP peptides in carboxypeptidase E (EGL-21)-deficient Caenorhabditis elegans as analyzed by mass spectrometry (2007), J. Neurochem., 102, 246-260.
Organisms: Caenorhabditis elegans
Natural substrates and products: FMRFamide-like peptide (FLP) precursors; neuropeptide-like protein (NLP) precursors
Names used: carboxypeptidase E; EGL-21

Lim, J.; Berezniuk, I.; Che, F.Y.; Parikh, R.; Biswas, R.; Pan, H.; Fricker, L.D. Altered neuropeptide processing in prefrontal cortex of Cpe (fat/fat) mice: implications for neuropeptide discovery (2006), J. Neurochem., 96, 1169-1181.
Organisms: Mus musculus
Natural substrates and products: biosynthesis of neuropeptides and peptide hormones
Source tissue: prefrontal cortex
Names used: carboxypeptidase E; CPE

Wegrzyn, J.; Lee, J.; Neveu, J.M.; Lane, W.S.; Hook, V. Proteomics of neuroendocrine secretory vesicles reveal distinct functional systems for biosynthesis and exocytosis of peptide hormones and neurotransmitters (2007), J. Proteome Res., 6, 1652-1665.
Organisms: Bos taurus
Localisation: membrane; secretory vesicle; soluble
Source tissue: neuroendocrine cell (neuroendocrine chromaffin cell, sympathoadrenal chromaffin cell, chromaffin granule)
Names used: carboxypeptidase E; carboxypeptidase E/H

Park, J.J.; Cawley, N.X.; Loh, Y.P. Carboxypeptidase E cytoplasmic tail-driven vesicle transport is key for activity-dependent secretion of peptide hormones (2008), Mol. Endocrinol., 22, 989-1005.
Organisms: Mus musculus
Localisation: membrane
Source tissue: AtT-20 cell; pituitary gland cell line
Cloning: a GST-tagged CPE tail fragment is generated using the pGEX4T-2 vector, furthermore the vectors pEGFP-1C, pDsRed2 and pCMV-Myc are used to generate GFP, RFP and Myc fusion proteins
Names used: carboxypeptidase E; CPE

Kimball, E.S.; Prouty, S.P.; Pavlick, K.P.; Wallace, N.H.; Schneider, C.R.; Hornby, P.J. Stimulation of neuronal receptors, neuropeptides and cytokines during experimental oil of mustard colitis (2007), Neurogastroenterol. Motil., 19, 390-400.
Organisms: Mus musculus
Activators (+): allyl isothiocyanate (mRNA for carboxypeptidase E is transiently increased in the first 6 h, after which is decreased to below baseline levels, after intracolonically administration of allyl isothiocyanate)
Source tissue: colon (distal colon)
Application: medicine (allyl isothiocyanate induces colon inflammation)
Names used: carboxypeptidase E

Billova, S.; Galanopoulou, A.S.; Seidah, N.G.; Qiu, X.; Kumar, U. Immunohistochemical expression and colocalization of somatostatin, carboxypeptidase-E and prohormone convertases 1 and 2 in rat brain (2007), Neuroscience, 147, 403-418.
Organisms: Rattus norvegicus
Localisation: membrane (membrane-associated via a C-terminal amphipathic sequence); soluble
Source tissue: brain (cortex, striatum, hippocampus)
Molecular weight: 53000 Da (soluble protein); 55000 Da (membrane-associated form)
Names used: carboxypeptidase E; CPE

Wang, J.; Zhang, Y.; Yang, Z.J.; Zhu, T.B.; Wang, L.S.; Chen, B.; Cao, K.J.; Huang, J.; Ma, W.Z.; Jia, E.Z. Association of human carboxypeptidase E exon5 gene polymorphisms with angiographical characteristics of coronary atherosclerosis in a Chinese population (2008), Acta Pharmacol. Sin., 29, 736-744.
Organisms: Homo sapiens
Natural substrates and products: release of C-terminal arginine or lysine residues from polypeptides
Variants: the polymorphisms 801 C to T and 847 C to T are explored
Application: medicine (the polymorphism 801 C to T in the carboxypeptidase E exon5 gene may contribiute to the angiographical characteristics of coronary atherosclerosis)
Names used: carboxypeptidase E; CPE

Woronowicz, A.; Koshimizu, H.; Chang, S.Y.; Cawley, N.X.; Hill, J.M.; Rodriguiz, R.M.; Abebe, D.; Dorfman, C.; Senatorov, V.; Zhou, A.; Xiong, Z.G.; Wetsel, W.C.; Loh, Y.P. Absence of carboxypeptidase E leads to adult hippocampal neuronal degeneration and memory deficits (2008), Hippocampus, 18, 1051-1063.
Organisms: Mus musculus
Natural substrates and products: release of C-terminal arginine or lysine residues from polypeptides
Localisation: membrane; soluble
Source tissue: brain; endocrine gland (endocrine tissue); hippocampus; neuron (neuronal tissue)
Names used: carboxypeptidase E; CPE

Park, J.J.; Cawley, N.X.; Loh, Y.P. A bi-directional carboxypeptidase E-driven transport mechanism controls BDNF vesicle homeostasis in hippocampal neurons (2008), Mol. Cell. Neurosci., 39, 63-73.
Organisms: Rattus norvegicus
Natural substrates and products: release of C-terminal arginine or lysine residues from polypeptides
Localisation: transport vesicle (associated with brain-derived neurotrophic factor, BDNF, vesicles)
Source tissue: E-18 rat primary hippocampal neuron; neuron (hippocampal and cortical neuron); PC-12 cell
Cloning: CPE tail fragments are subcloned into pGEX4T-2, pEGFP-C1 and pDsRed2, full-length CPE cDNA is inserted into pDsRed-Express-N1
Names used: carboxypeptidase E; CPE

Zhang, X.; Zhu, J.; Loh, Y.P.; Berghman, L.R. Carboxypeptidase E, an essential element of the regulated secretory pathway, is expressed and partially co-localized with chromogranin A in chicken thymus (2009), Cell Tissue Res., 337, 371-379.
Organisms: Gallus gallus
Function: evolution (the amino acid sequence of carboxypeptidase E appears to be highly conserved among chicken, mouse, and human. The C-terminal sequence of carboxypeptidase E, which serves as an anchor to the membrane of secretory granules, is perfectly conserved between birds and mammals)
Localisation: co-existence of chromogranin A and carboxypeptidase E in identical neuroendocrine cells in the thymus
Source tissue: pituitary gland; thymus (carboxypeptidase E is expressed in chicken thymus of both young (8-day-old) and older (17-week-old) chickens and in broilers and laying hens)
Molecular weight: 52400 Da (calculated); 53000 Da (SDS-PAGE)
pI: 5.1 (calculated)
Names used: carboxypeptidase E; CPE

Koshimizu, H.; Senatorov, V.; Loh, Y.P.; Gozes, I. Neuroprotective protein and carboxypeptidase E (2009), J. Mol. Neurosci., 39, 1-8.
Organisms: Mus musculus
Function: physiological function (carboxypeptidase E is classically known as an exopeptidase that cleaves carboxy-terminal basic aminoacids from neuropeptide and peptide hormone intermediates resulting in the production of bioactive peptides inneuroendocrine cells. Carboxypeptidase E that is expressed in the nervous and endocrine systems plays multiple non-enzymatic roles in addition to being an exopeptidase The soluble form of carboxypeptidase E acts as a processing enzyme. The membrane-bound form of carboxypeptidase E serves as a sorting receptor for some proneuropeptides and pro-brain derived neurotrophic factor to target them into the regulated secretory pathway.The cytoplasmic tail of the transmembrane form of carboxypeptidase E is shown to be a key molecule in the anchoring of adrenocorticotropic hormone and brain derived neurotrophic factor vesicles to the microtubule-based transport system for post-Golgi delivery of the vesicles to the release site)
Names used: carboxypeptidase E; CPE

Oiso, S.; Takeda, Y.; Futagawa, T.; Miura, T.; Kuchiiwa, S.; Nishida, K.; Ikeda, R.; Kariyazono, H.; Watanabe, K.; Yamada, K. Contactin-associated protein (Caspr) 2 interacts with carboxypeptidase E in the CNS (2009), J. Neurochem., 109, 158-167.
Organisms: Homo sapiens
Function: physiological function (glutathione S-transferase pull-down and immunoprecipitation analyses indicate that contactin-associated protein 2 is associated with carboxypeptidase E in vitro and in vivo. Both contactin-associated protein 2 and carboxypeptidase E are expressed predominantly in the CNS. Immunohistochemical analysis reveals that both contactin-associated protein 2- and carboxypeptidase E-like immunoreactivities are found to co-localize in the apical dendrites and cell bodies of rat cortical neurons. In subcellular localization analysis, contactin-associated protein 2- and carboxypeptidase E-like immunoreactivities are co-migrated in the fractions of Golgi/ER. The membrane-bound form of carboxypeptidase E functions as a sorting receptor of prohormones in the trans-Golgi network. Carboxypeptidase E may be a key molecule to regulate contactin-associated protein 2 trafficking to the cell membrane)
Names used: carboxypeptidase E; CPE

Lou, H.; Park, J.J.; Cawley, N.X.; Sarcon, A.; Sun, L.; Adams, T.; Peng Loh, Y. Carboxypeptidase E cytoplasmic tail mediates localization of synaptic vesicles to the pre-active zone in hypothalamic presynaptic terminals (2010), J. Neurochem., 114, 886-896.
Organisms: Mus musculus
Protein: Cpe (Q00493)
Function: physiological function (glutamatergic and acetylcholine synaptic vesicles in the hypothalamus and chromaffin cell-derived PC12 cells employ the transmembrane carboxypeptidase E cytoplasmic tail to interact with gamma-adducin for recruiting synaptic vesicles to the active and/or pre-active zone to facilitate neurotransmitter release. Carboxypeptidase E is a mediator in the process, that mediates localization of synaptic vesicles to the pre-active zone. Carboxypeptidase E has a non-enzymatic role in the control of classical neurotransmitter release in specific neuron)
Source tissue: neuron
Names used: carboxypeptidase E; CPE

Woronowicz, A.; Cawley, N.X.; Chang, S.Y.; Koshimizu, H.; Phillips, A.W.; Xiong, Z.G.; Loh, Y.P. Carboxypeptidase E knockout mice exhibit abnormal dendritic arborization and spine morphology in central nervous system neurons (2010), J. Neurosci. Res., 88, 64-72.
Organisms: Mus musculus
Function: physiological function (carboxypeptidase E plays a role in regulating proper dendritic patterning, especially dendritic pruning and spine formation that are necessary for appropriate synaptogenesis and the establishment of neuronal network)
Source tissue: brain
Names used: carboxypeptidase E; CPE

Carrel, D.; Du, Y.; Komlos, D.; Hadzimichalis, N.M.; Kwon, M.; Wang, B.; Brzustowicz, L.M.; Firestein, B.L. NOS1AP regulates dendrite patterning of hippocampal neurons through a carboxypeptidase E-mediated pathway (2009), J. Neurosci., 29, 8248-8258.
Organisms: Rattus norvegicus
Function: physiological function (carboxypeptidase E mediates the effects of nitric oxide synthase 1 adaptor protein on dendrite morphology)
Source tissue: commercial preparation
Names used: carboxypeptidase E; CPE

Jia, E.; Wang, J.; Yang, Z.; Zhu, T.; Wang, L.; Wang, H.; Li, C.; Chen, B.; Cao, K.; Huang, J.; Ma, W. Association of the mutation for the human carboxypeptidase e gene exon 4 with the severity of coronary artery atherosclerosis (2009), Mol. Biol. Rep., 36, 245-254.
Organisms: Homo sapiens
Protein: CPE (P16870)
Function: physiological function (the severity of the coronary atherosclerosis estimated by Gensini score is significantly influenced by the presence of the A2925G mutant and G2855A mutant of the carboxypeptidase E gene)
Names used: carboxypeptidase E; CPE

Zhang, H.; Li, S.; Wang, M.; Vukusic, B.; Pristupa, Z.B.; Liu, F. Regulation of dopamine transporter activity by carboxypeptidase E (2009), Mol. Brain, 2, 10.
Organisms: Homo sapiens, synthetic construct
Natural substrates and products: carboxypeptidase E interacts with the dopamine transporter carboxyl terminus and affects dopamine transporter function, carboxypeptidase E plays a role in the regulation of dopamine transporter trafficking and dopamine transporter-mediated dopamine uptake, which may provide a novel target in the treatment of dopamine-governed diseases such as drug addiction and obesity [synthetic construct]
Substrates and products: carboxypeptidase E, a prohormone processing exopeptidase and sorting receptor for the regulated secretory pathway, interacts with the dopamine transporter carboxyl terminus and affects dopamine transporter function. Mammalian cell lines coexpressing carboxypeptidase E and dopamine transporter exhibit increased dopamine transporter-mediated dopamine uptake activity compared to cells expressing dopamine transporter alone. Moreover, coexpression of an interfering dopamine transporter-carboxyl terminus minigene inhibit the effects of carboxypeptidase E on dopamine transporter. Functional changes caused by carboxypeptidase E could be attributed to enhanced dopamine transporter expression and subsequent increase in dopamine transporter cell surface localization, due to decreased dopamine transporter degradation. In addition, carboxypeptidase E association could reduce the phosphorylation state of dopamine transporter on serine residues, potentially leading to reduced internalization, thus stabilizing plasmalemmal dopamine transporter localization [Homo sapiens]
Function: physiological function (carboxypeptidase E, a prohormone processing exopeptidase and sorting receptor for the regulated secretory pathway, interacts with the dopamine transporter carboxyl terminus and affects dopamine transporter function. Mammalian cell lines coexpressing carboxypeptidase E and dopamine transporter exhibit increased dopamine transporter-mediated dopamine uptake activity compared to cells expressing dopamine transporter alone. Moreover, coexpression of an interfering dopamine transporter-carboxyl terminus minigene inhibit the effects of carboxypeptidase E on dopamine transporter. Functional changes caused by carboxypeptidase E could be attributed to enhanced dopamine transporter expression and subsequent increase in dopamine transporter cell surface localization, due to decreased dopamine transporter degradation. In addition, carboxypeptidase E association could reduce the phosphorylation state of dopamine transporter on serine residues, potentially leading to reduced internalization, thus stabilizing plasmalemmal dopamine transporter localization) [Homo sapiens]
Cloning: expression in HEK-293 cells [Homo sapiens]; HEK 293 T cells are transiently transfected with dopamine transporter or together with carboxypeptidase E, carboxypeptidase E interacts with the dopamine transporter carboxyl terminus and affects dopamine transporter function. Mammalian cell lines coexpressing carboxypeptidase E and dopamine transporter exhibit increased dopamine transporter-mediated dopamine uptake activity compared to cells expressing dopamine transporter alone. Coexpression of an interfering dopamine transporter carboxyl terminus minigene inhibit the effects of carboxypeptidase E on dopamine transporter. Functional changes caused by carboxypeptidase E could be attributed to enhanced dopamine transporter expression and subsequent increase in dopamine transporter cell surface localization, due to decreased dopamine transporter degradation. Carboxypeptidase E association could reduce the phosphorylation state of dopamine transporter on serine residues, potentially leading to reduced internalization, thus stabilizing plasmalemmal dopamine transporter localization [synthetic construct]
Application: drug development (carboxypeptidase E plays a role in the regulation of dopamine transporter trafficking and dopamine transporter-mediated dopamine uptake, which may provide a novel target in the treatment of dopamine-governed diseases such as drug addiction and obesity) [Homo sapiens]
Names used: carboxypeptidase E [Homo sapiens, synthetic construct]; CPE [Homo sapiens, synthetic construct]

Murthy, S.R.; Thouennon, E.; Li, W.S.; Cheng, Y.; Bhupatkar, J.; Cawley, N.X.; Lane, M.; Merchenthaler, I.; Loh, Y.P. Carboxypeptidase E protects hippocampal neurons during stress in male mice by up-regulating prosurvival BCL2 protein expression (2013), Endocrinology, 154, 3284-3293.
Organisms: Mus musculus
Function: physiological function (CPE can mediate neuroprotection of the hippocampal neurons during mild chronic restraint stress and may play an important role in maintaining allostasis)
Expression: up-regulated (after mild chronic restraint stress, CPE protein and mRNA are significantly elevated in the hippocampal CA3 region, compared to naïve littermate)
Source tissue: hippocampus (after mild chronic restraint stress, CPE protein and mRNA are significantly elevated in the hippocampal CA3 region, compared to naive littermate)
Names used: carboxypeptidase E

Kumar, S.; Tomar, A.K.; Singh, S.; Gill, K.; Dey, S.; Singh, S.; Yadav, S. Heparin binding carboxypeptidase E protein exhibits antibacterial activity in human semen (2014), Int. J. Biol. Macromol., 64, 319-327.
Organisms: Homo sapiens
Natural substrates and products: CPE interacts with heparin which is shown by surface plasmon resonance (SPR) and in silico interaction analysis
Function: physiological function (CPE exhibits antibacterial activity in human semen)
Source tissue: semen
Purification: ion exchange, heparin affinity and gel filtration chromatography
Names used: carboxypeptidase E; CPE

McGirr, R.; Guizzetti, L.; Dhanvantari, S. The sorting of proglucagon to secretory granules is mediated by carboxypeptidase E and intrinsic sorting signals (2013), J. Endocrinol., 217, 229-240.
Organisms: Homo sapiens
Function: malfunction (in Neuro 2a cells that lack CPE, PC1/3 and PC2, proglucagon co-localise with the Golgi marker p115 as determined by quantitative immunofluorescence microscopy. siRNA-mediated knockdown of CPE disrupts regulated secretion of glucagon from pancreatic-derived alphaTC1-6 cells, but not of GLP-1 from intestinal cell-derived GLUTag cells); physiological function (sorting of proglucagon to secretory granules is mediated by carboxypeptidase E)
Source tissue: Neuro-2a cell
Names used: carboxypeptidase E; CPE

Cheng, Y.; Cawley, N.; Loh, Y. Carboxypeptidase E/NFalpha1: A New Neurotrophic Factor against Oxidative Stress-Induced Apoptotic Cell Death Mediated by ERK and PI3-K/AKT Pathways (2013), PLoS ONE, 8, e71578.
Organisms: Mus musculus
Function: physiological function (CPE acts extracellularly through activation of ERK and AKT signaling pathways to up-regulate expression of the anti-apoptotic protein BCL-2 to mediate neuroprotection of neurons during stress)
Names used: carboxypeptidase E; CPE

Baer, F.; Foeh, B.; Pagel, R.; Schroeder, T.; Schlichting, H.; Hirose, M.; Lemcke, S.; Klinger, A.; Koenig, P.; Karsten, C.M.; Buening, J.; Lehnert, H.; Fellermann, K.; Ibrahim, S.M.; Sina, C. Carboxypeptidase E modulates intestinal immune homeostasis and protects against experimental colitis in mice (2014), PLoS ONE, 9, e102347.
Organisms: Mus musculus
Function: malfunction (cpe -/- mice is used as a model of EEC dysfunction. Using this model it is shown that CPE exhibits a relevant for EEC function and intestinal homeostasis)
Source tissue: colon; enteroendocrine cell (specifically expressed in enteroendocrine cell of the murine colon and ileum); ileum
Names used: carboxypeptidase E; CPE

Qin, X.Y.; Cheng, Y.; Murthy, S.R.; Selvaraj, P.; Loh, Y.P. carboxypeptidase E-DELTAN, a neuroprotein transiently expressed during development protects embryonic neurons against glutamate neurotoxicity (2014), PLoS ONE, 9, e112996.
Organisms: Mus musculus
Function: physiological function (CPE-DELTA neuroprotects neurons against glutamate neuroexcitotoxicity and H2O2-induced oxidative stress.CPE-DELTAN acts by increasing the transcription and secretion of fibroblast growth factor (FGF2))
Expression: up-regulated (CPE-DELTAN expression is up-regulated in embryonic hippocampal neurons in response to dexamethasone treatment)
Source tissue: embryo (transiently expressed in mouse embryos from embryonic day 5.5 to postnatal day 1); hippocampus (CPE-DELTAN expression is up-regulated in embryonic hippocampal neurons in response to dexamethasone treatment)
Names used: carboxypeptidase E-DELTAN; CPE-DELTAN

Liew, C.W.; Assmann, A.; Templin, A.T.; Raum, J.C.; Lipson, K.L.; Rajan, S.; Qiang, G.; Hu, J.; Kawamori, D.; Lindberg, I.; Philipson, L.H.; Sonenberg, N.; Goldfine, A.B.; Stoffers, D.A.; Mirmira, R.G.; Urano, F.; Kulkarni, R.N. Insulin regulates carboxypeptidase E by modulating translation initiation scaffolding protein eIF4G1 in pancreatic beta cells (2014), Proc. Natl. Acad. Sci. USA, 111, E2319-E2328.
Organisms: Mus musculus
Expression: down-regulated (beta cells lacking the insulin receptor show a decreased expression of CPE); up-regulated (CPE protein expression is up-regulated by insulin stimulation in beta cells lacking the insulin receptor)
Source tissue: pancreatic beta cell (beta cells lacking the insulin receptor show a decreased expression of CPE. CPE protein expression is up-regulated upon insulin stimulation)
Names used: carboxypeptidase E; CPE

Ji, L.; Wu, H.T.; Qin, X.Y.; Lan, R. Dissecting carboxypeptidase E properties, functions and pathophysiological roles in disease (2017), Endocr. Connect., 6, R18-R38 .
Organisms: Homo sapiens, Mus musculus
Protein: CPE (P16870) [Homo sapiens]; Cpe (Q00493) [Mus musculus]
Function: malfunction (in two types of carboxypeptidase E mutant mice, Cpefat/Cpefat and Cpe knockout, loss of normal carboxypeptidase E leads to a lot of disorders, including diabetes, hyperproinsulinemia, low bone mineral density and deficits in learning and memory) [Mus musculus, Homo sapiens]; physiological function (the enzyme is involved in the biosynthesis of a wide range of neuropeptides and peptide hormones in endocrine tissues, and in the nervous system. Membrane carboxypeptidase E mediates the targeting of prohormones to the regulated secretory pathway, while soluble carboxypeptidase E acts as an exopeptidase and cleaves C-terminal basic residues from peptide intermediates to generate bioactive peptides. Carboxypeptidase E also participates in protein internalization, vesicle transport and regulation of signaling pathways) [Mus musculus, Homo sapiens]
Localisation: membrane (the enzyme is produced from pro-carboxypeptidase E and exists in soluble and membrane forms) [Mus musculus, Homo sapiens]; soluble (the enzyme is produced from pro-carboxypeptidase E and exists in soluble and membrane forms) [Mus musculus, Homo sapiens]

Xiao, L.; Yang, X.; Sharma, V.K.; Loh, Y.P. Cloning, gene regulation, and neuronal proliferation functions of novel N-terminal-truncated carboxypeptidase E/neurotrophic factor-alphaIl variants in embryonic mouse brain (2019), FASEB J., 33, 808-820 .
Organisms: Mus musculus
Protein: Cpe (Q00493)
Function: physiological function (the enzyme is involved in proneuropeptide processing. It is also a neurotrophic factor (NF-a1) and has important roles in neuroprotection, stem cell differentiation, and neurite outgrowth, independent of enzymatic activity)
Source tissue: brain (embryonic); neuron (an N-terminal-truncated CPE/NF-alpha1 variant, a 40-kDa protein, is exclusively expressed in embryonic neurons)
Variants: an N-terminal-truncated CPE/NF-alpha1 variant, a 40-kDa protein, is exclusively expressed in embryonic neurons
Cloning: N-terminal-truncated carboxypeptidase E/neurotrophic factor-alpha1 variants in embryonic mouse brain. It has an important, enzymatically independent role in the regulation of genes critical for neurodevelopment
Names used: CPE

Xiao, L.; Yang, X.; Loh, Y.P. Neurotrophic, gene regulation, and cognitive functions of carboxypeptidase E-neurotrophic factor-alpha1 and its variants (2019), Front. Neurosci., 13, 243 .
Organisms: Homo sapiens, Mus musculus
Protein: CPE (P16870) [Homo sapiens]; Cpe (Q00493) [Mus musculus]
Function: physiological function (the enzyme cleaves C-terminal basic amino acids from prohormone intermediates to produce mature peptide hormones and neuropeptides in the endocrine and central nervous systems. It also plays a critical role in prohormone sorting and secretory vesicle transportation. The enzyme exerts multiple non-enzymatic physiological roles in maintaining normal central nervous system function and in neurodevelopment. This includes potent neuroprotective and anti-depressant activities, as well as stem cell differentiation functions. In addition, N-terminal truncated variants of the enzyme regulate expression of important neurodevelopmental genes) [Mus musculus, Homo sapiens]; physiological function (the enzyme plays a critical role in prohormone sorting and secretory vesicle transportation) [Mus musculus, Homo sapiens]
Names used: CPE-NFalpha1 [Mus musculus, Homo sapiens]; neurotrophic factor-alpha1 [Mus musculus, Homo sapiens]

Armento, A.; Ilina, E.I.; Kaoma, T.; Muller, A.; Vallar, L.; Niclou, S.P.; Krueger, M.A.; Mittelbronn, M.; Naumann, U. Carboxypeptidase E transmits its anti-migratory function in glioma cells via transcriptional regulation of cell architecture and motility regulating factors (2017), Int. J. Oncol., 51, 702-714 .
Organisms: Mus musculus
Protein: Cpe (Q00493)
Function: physiological function (overexpression of the secreted form of CPE is accompanied by differential regulation of mRNAs connected to the motility-associated networks, among others adhesion kinase FAK, p21-activated kinase PAK, cell division cycle 42 (Cdc42), integrin, STAT3 as well as TGF-beta. Especially SLUG is downregulated in sCPE-overexpressing glioma cells, paralleled by reduced expression of matrix-metalloproteinases (MMP) and, in consequence, by decreased cell migration. Expression of SLUG is regulated by ERK since inhibition of ERK reverted sCPE-mediated SLUG downregulation and enhanced cell motility. In a mouse glioma model, overexpression of the sectreted form of CPE significantly prolonges survival)

Mizutani, A.; Inoko, H.; Tanaka, M. Carboxypeptidase E, identified as a direct interactor of growth hormone, is important for efficient secretion of the hormone (2016), Mol. Cells, 39, 756-761 .
Organisms: Homo sapiens
Protein: CPE (P16870)
Function: physiological function (the enzyme plays a key role in sorting prohormones, such as pro-opiomelanocortin, to regulated secretory vesicles. Human growth hormone directly interacts with carboxypeptidase E)
Source tissue: pituitary gland cell line (the enzyme colocalizes with and interacts with human growth hormone in AtT20 pituitary cells)
Names used: CPE

Sun, J.; Meng, D.; Li, L.; Tian, X.; Jia, Y.; Wang, H.; Yu, H.; Sun, T.; Qu, A.; Shen, H.; Bao, J.; Zhang, G. N-terminal truncated carboxypeptidase E expression is associated with poor prognosis of lung adenocarcinoma (2016), Oncol. Lett., 12, 4659-4664 .
Organisms: Homo sapiens
Protein: CPE (P16870)
Application: diagnostics (N-terminal truncated carboxypeptidase E (CPEDELTAN) expression is associated with poor prognosis of lung adenocarcinoma. CPEDELTAN may present a molecular biomarker for predicting recurrence and metastasis of lung adenocarcinoma); medicine (N-terminal truncated carboxypeptidase E (CPEDELTAN) expression is associated with poor prognosis of lung adenocarcinoma. CPEDELTAN may present a molecular biomarker for predicting recurrence and metastasis of lung adenocarcinoma)

Huang, S.F.; Wu, H.D.; Chen, Y.T.; Murthy, S.R.; Chiu, Y.T.; Chang, Y.; Chang, I.C.; Yang, X.; Loh, Y.P. Carboxypeptidase E is a prediction marker for tumor recurrence in early-stage hepatocellular carcinoma (2016), Tumour Biol., 37, 9745-9753 .
Organisms: Homo sapiens
Protein: CPE (P16870)
Application: diagnostics (carboxypeptidase E is a prediction marker for tumor recurrence in early-stage hepatocellular carcinoma); medicine (carboxypeptidase E is a prediction marker for tumor recurrence in early-stage hepatocellular carcinoma)